MNXR170008: isoflavone 2'-hydroxylase

Reaction: reduced [NADPH--hemoprotein reductase] (MNXM1090405) + daidzein (MNXM1227) + O2 (MNXM735438) = oxidized [NADPH--hemoprotein reductase] (MNXM1090406) + 2'-hydroxydaidzein (MNXM3151) + H2O (WATER)
Not balanced or not checked.
Compounds:
- reduced [NADPH--hemoprotein reductase] (MNXM1090405; rheaG:11964)
- daidzein (MNXM1227; chebi:77764), C15H9O4, charge -1, SMILES O=C1C(C2=CC=C(O)C=C2)=COC2=C1C=CC([O-])=C2
- O2 (MNXM735438; chebi:15379), O2, charge 0, SMILES O=O
- oxidized [NADPH--hemoprotein reductase] (MNXM1090406; rheaG:11965)
- 2'-hydroxydaidzein (MNXM3151; chebi:77800), C15H9O5, charge -1, SMILES O=C1C(C2=C(O)C=C(O)C=C2)=COC2=C1C=CC([O-])=C2
- H2O (WATER; mnx:WATER), H2O, charge 0, SMILES [H]O[H]
EC numbers: 1.14.14.90 (isoflavone 2'-hydroxylase)

The same reaction in each source database:
- Rhea 53208: daidzein + reduced [NADPH--hemoprotein reductase] + O2 = 2'-hydroxydaidzein + oxidized [NADPH--hemoprotein reductase] + H2O + H(+)
